Drug: Hydroxyprogesterone caproate and estradiol dipropionate
KEGG drug D04457
Also called: EP Hormone (TN)

Properties:
  Component: Hydroxyprogesterone caproate, Estradiol dipropionate

Efficacy:
  Menstruation disorder agent

Interactions:
  Drug interaction

Classification:
  Anatomical Therapeutic Chemical (ATC) classification > G GENITO URINARY SYSTEM AND SEX HORMONES > G03 SEX HORMONES AND MODULATORS OF THE GENITAL SYSTEM > G03F PROGESTOGENS AND ESTROGENS IN COMBINATION > G03FA Progestogens and estrogens, fixed combinations > G03FA02 Hydroxyprogesterone and estrogen

Comment:
  ATC code: G03FA02

Cross-references:
  PubChem: 17398112
